Streptomycin biosynthesis in Caenorhabditis elegans
Subsystem of Yilmaz2016 - Genome scale metabolic model - Caenorhabditis elegans (iCEL1273) (BioModels MODEL1604210000), a genome-scale metabolic model of Caenorhabditis elegans. It holds 2 reactions and 3 genes.

- alpha-D-Glucose 6-phosphate → 1D-myo-Inositol 3-phosphate in the cytosol. 1D-myo-inositol-3-phosphate lyase (isomerizing), encoded by inos-1.
- H2O + 1D-myo-Inositol 3-phosphate → myo-Inositol + Phosphate in the cytosol. 1D-myo-Inositol 3-phosphate phosphohydrolase, encoded by ttx-7 or gpap-1.

Genes: inos-1, ttx-7, gpap-1